# Signaling by Adenosine
Organism: Homo sapiens
Source: CellPhoneDB v5

Ligand -> receptor pairs (+ joins subunits):
- Adenosine (made or released through SLC29A1+NT5E) -> ADORA3 (ligand-receptor)
- Adenosine (made or released through SLC29A1+NT5E) -> ADORA2A (ligand-receptor)
- Adenosine (made or released through SLC29A1+NT5E) -> ADORA2B (ligand-receptor)
- Adenosine (made or released through SLC29A1+NT5E) -> ADORA1 (ligand-receptor)
- Adenosine (made or released through SLC29A2+NT5E) -> ADORA3 (ligand-receptor)
- Adenosine (made or released through SLC29A2+NT5E) -> ADORA2A (ligand-receptor)
- Adenosine (made or released through SLC29A2+NT5E) -> ADORA2B (ligand-receptor)
- Adenosine (made or released through SLC29A2+NT5E) -> ADORA1 (ligand-receptor)
- Adenosine (made or released through SLC29A3+NT5E) -> ADORA3 (ligand-receptor)
- Adenosine (made or released through SLC29A3+NT5E) -> ADORA2A (ligand-receptor)
- Adenosine (made or released through SLC29A3+NT5E) -> ADORA2B (ligand-receptor)
- Adenosine (made or released through SLC29A3+NT5E) -> ADORA1 (ligand-receptor)
- Adenosine (made or released through SLC29A4+NT5E) -> ADORA3 (ligand-receptor)
- Adenosine (made or released through SLC29A4+NT5E) -> ADORA2A (ligand-receptor)
- Adenosine (made or released through SLC29A4+NT5E) -> ADORA2B (ligand-receptor)
- Adenosine (made or released through SLC29A4+NT5E) -> ADORA1 (ligand-receptor)

Ligand-side genes: NT5E (5'-nucleotidase); SLC29A1 (Equilibrative nucleoside transporter 1); SLC29A2 (Equilibrative nucleoside transporter 2); SLC29A3 (Equilibrative nucleoside transporter 3); SLC29A4 (Equilibrative nucleoside transporter 4)
Receptor genes: ADORA1 (Adenosine receptor A1); ADORA2A (Adenosine receptor A2a); ADORA2B (Adenosine receptor A2b); ADORA3 (Adenosine receptor A3)